tlr22 (ZFIN:ZDB-GENE-040220-5)
GO-CAM causal activity model. Organism: Danio rerio.

Annotated activities:
- tlr22 acts causally upstream of or within response to bacterium [PMID 17804254]
- tlr22 acts causally upstream of or within pattern recognition receptor signaling pathway [PMID 22729906]